Relations of Homo sapiens PFAS in Comparative Toxicogenomics Database, through Pathway Commons
Pathway Commons computed the links between genes from records about chemicals. Many just mean that two genes share a chemical or a treatment in the cited papers.

PFAS has its expression controlled by FGF2 [PMID 37664457].
PFAS has its state changed by AQP7 [PMID 11972053, 32406909]; AQP9 [PMID 11972053, 19341753, 32406909]; AS3MT [PMID 28537708, 32406909]; CTSL [PMID 23968587, 32406909]; GSTO1 [PMID 16930657, 32406909]; OGA; PNP [PMID 12928150, 19248796, 32406909]; SLCO1B1 [PMID 16479312, 32406909].
PFAS is affected by (-)-demecolcine [PMID 23649840]; 17beta-estradiol [PMID 17404688, 23019147, 31614463]; 2,2',4,4'-Tetrabromodiphenyl ether [PMID 31675489]; 2,4,6-tribromophenol [PMID 31675489]; 2,4-dibromophenyl 2,4,6-tribromophenyl ether [PMID 31675489]; 3,3',5,5'-tetrabromobisphenol A [PMID 31675489]; 5-aza-2'-deoxycytidine [PMID 23300844]; Arsenic [PMID 25304211]; Arsenic Trioxide [PMID 25555879]; Bisphenol B [PMID 34186270]; CGP 52608 [PMID 28238834]; Copper [PMID 20971185]; L-ascorbic acid [PMID 25555879]; Vincristine [PMID 23649840]; acrylamide [PMID 32763439]; aflatoxin B1 [PMID 27153756]; all-trans-retinoic acid [PMID 33167477]; arsenite(3-) [PMID 32406909]; atrazine [PMID 22378314]; benzo[a]pyrene [PMID 20064835]; bis(2-chloroethyl) sulfide [PMID 25102026]; bisphenol A [PMID 29275510, 30816183, 31675489, 32528016, 37567409]; bisphenol F [PMID 34186270]; calcitriol [PMID 21592394]; cisplatin [PMID 23300844, 27594783].
PFAS is affected by cobalt dichloride [PMID 19376846]; cyclosporin A [PMID 25562108]; decabromodiphenyl ether [PMID 31675489]; dicrotophos [PMID 28302478]; dioxygen [PMID 26516004]; doxorubicin [PMID 29803840]; enzyme inhibitor [PMID 23301498]; ethyl methanesulfonate [PMID 23649840]; formaldehyde [PMID 23649840]; ivermectin [PMID 32959892]; methyl methanesulfonate [PMID 23649840]; methylmercury chloride [PMID 28001369]; nickel dichloride [PMID 17312168]; paracetamol [PMID 21420995, 33387578]; potassium chromate [PMID 22714537]; progesterone [PMID 17404688]; silicon dioxide [PMID 25895662]; sodium arsenite [PMID 34032870]; sunitinib [PMID 31533062]; temozolomide [PMID 31758290]; testosterone [PMID 21592394]; thapsigargin [PMID 22378314]; tunicamycin [PMID 22378314]; urethane [PMID 28818685]; valproic acid [PMID 23179753, 29154799].
PFAS is in a complex with G3BP1; RORA.